Epithelial‐Mesenchymal Transition in colorectal cancer: Annexin A2 is caught in the crosshairs
Epithelial‐Mesenchymal Transition in colorectal cancer: Annexin A2 is caught in the crosshairs. Murilo Ramos ROCHA, et al. J Cell Mol Med. 2021 Nov;25(22):10774-10777. PMC8581319, F1

Overview of ANXA2 proposed pathway in EMT‐related processes. Through its phosphorylation after growth factor stimuli, ANXA2 can lead to LIMK phosphorylation and CFL1 inactivation. This pathway can cause the rearrangement of actin cytoskeleton and regulate endocytic pathways and the disassembly of cellular junctions. Phosphorylated ANXA2 may also provoke STAT3 phosphorylation, which will translocate to the nucleus and induce the EMT transcriptional program. These changes combined originate more motile cancer cells that will favour metastasis formation. ANXA2 control over c‐Myc mRNA translation also has an impact on EMT induction after growth factor stimuli

Automatic matches of the figure's words to Homo sapiens gene names (unchecked): CDH1, EGF, HGF, SRC, CFL1, ANXA2, IGF1, STAT3
